A biochemical reaction

## Equation
CDP-4-dehydro-3,6-dideoxy-D-glucose + NADPH + H+ <=> CDP-abequose + NADP+

## Compounds
NADPH (C00005, C21H30N7O17P3)
NADP+ (C00006, C21H29N7O17P3)
H+ (C00080, H)
CDP-abequose (C01788, C15H25N3O14P2)
CDP-4-dehydro-3,6-dideoxy-D-glucose (C04297, C15H23N3O14P2)

## Substrate-product pairs
NADPH / NADP+ (RC00001)
CDP-abequose / CDP-4-dehydro-3,6-dideoxy-D-glucose (RC00154)

## Pathways
Biosynthesis of various nucleotide sugars (map00541)
Metabolic pathways (map01100)
Biosynthesis of nucleotide sugars (map01250)

## Modules
CDP-Abe biosynthesis, Glc-1P => CDP-Abe (M01030)

This reaction is CDP-abequose:NADP+ 4-oxidoreductase.
KEGG reaction R08711

## Enzymes
CDP-abequose synthase (EC 1.1.1.341)
(EC 4.2.1.-)

## Orthologs
CDP-abequose synthase (rfbJ, K12455)
CDP-abequose synthase (rfbJ, K19632)

## Comment
abequose synthase

## Cross-references
RHEA: 34566
